A compound

[Properties]
- Formula: (C15H21N5O13P2)n

The compound described above: Poly(ADPribose)
KEGG compound C06743

[Cross-references]
- PubChem: 8965
